Automatic matches of the figure's words to Homo sapiens gene names (unchecked): NOS2, BLOC1S4, CS, NOS3, NOS1

Caption: Plain arrow, observed in human hepatocyte incubations; dashed arrow, observed in authentic urine samples.
Paper: In vitro, in vivo and in silico metabolic profiling of α-pyrrolidinopentiothiophenone, a novel thiophene stimulant. Madeleine J Swortwood, et al. Bioanalysis. 2016 Jan;8(1):65-82. PMC5493968, Figure 4.
Pathway figure: In vitro, in vivo and in silico metabolic profiling of Alpha-pyrrolidinopentiothiophenone, a novel thiophene stimulant
